Subunit: MRC1
Organism: Homo sapiens

Complexes listed under this subunit:
MRC1 x2 [PDB; PDB:7jud, PDB:6inu, PDB:6inn, PDB:7l68, PDB:1egg, PDB:7juf, PDB:5xtw, PDB:6ino]